Organism: Homo sapiens

Receptors in cell-cell communication lists:
1. ITGA1+ITGB1: listed by CellPhoneDB (via LIANA), ICELLNET (via LIANA), LIANA consensus
2. ITGA10+ITGB1: listed by CellPhoneDB (via LIANA), ICELLNET (via LIANA), LIANA consensus
3. ITGA11+ITGB1: listed by CellPhoneDB (via LIANA), ICELLNET (via LIANA), LIANA consensus
4. ITGA2+ITGB1: listed by CellPhoneDB (via LIANA), ICELLNET (via LIANA), LIANA consensus
5. ITGB1 (Integrin beta-1): listed by ConnectomeDB2025, NicheNet v2; PMID 38866293
6. ITGB1+ITGA1: listed by CellPhoneDB v5, ICELLNET v2; Adhesion by Collagen/Integrin; ligand-receptor; ECM interaction: COL; PMID 15147720, 26857815, 16988024, 21421911
7. ITGB1+ITGA10: listed by CellPhoneDB v5, ICELLNET v2; Adhesion by Collagen/Integrin; adhesion-adhesion; ECM interaction: COL; PMID 15147720, 26857815, 16988024, 21421911
8. ITGB1+ITGA11: listed by CellPhoneDB v5, ICELLNET v2; Adhesion by Collagen/Integrin; adhesion-adhesion; ECM interaction: COL; PMID 15147720, 26857815, 16988024, 21421911
9. ITGB1+ITGA2: listed by CellPhoneDB v5, ICELLNET v2; Adhesion by Collagen/Integrin; adhesion-adhesion; ECM interaction: COL; PMID 15147720, 26857815, 16988024, 21421911
10. LAIR1 (Leukocyte-associated immunoglobulin-like receptor 1): listed by Cellinker (via LIANA), NicheNet v2
11. ITGA1 (Integrin alpha-1): listed by NicheNet v2
12. ITGA10 (Integrin alpha-10): listed by NicheNet v2
13. ITGA11 (Integrin alpha-11): listed by NicheNet v2
14. ITGA2 (Integrin alpha-2): listed by NicheNet v2

Ligand: COL10A1
Protein name: Collagen alpha-1(X) chain